MNXR183687: reaction in the MetaNetX namespace

Reaction: Polymyxins [side 1] + H(+) [side 2] + ADP [side 2] + phosphate [side 2] = Polymyxins [side 2] + ATP [side 2] + H2O [side 2]
Mass and charge balanced. Transport between compartments.
Compounds:
- Polymyxins (MNXM1101005; seedM:cpd36325)
- H(+) (MNXM1; mnx:PROTON), H, charge 1, SMILES [H+]
- ADP (MNXM40333; chebi:456216), C10H12N5O10P2, charge -3, SMILES NC1=NC=NC2=C1N=CN2[C@@H]1O[C@H](COP(=O)([O-])OP(=O)([O-])[O-])[C@@H](O)[C@H]1O
- phosphate (MNXM9; chebi:43474), HO4P, charge -2, SMILES [H]OP(=O)([O-])[O-]
- ATP (MNXM3; chebi:30616), C10H12N5O13P3, charge -4, SMILES NC1=NC=NC2=C1N=CN2[C@@H]1O[C@H](COP(=O)([O-])OP(=O)([O-])OP(=O)([O-])[O-])[C@@H](O)[C@H]1O
- H2O (WATER; mnx:WATER), H2O, charge 0, SMILES [H]O[H]
EC numbers: 7.6.2.-

The same reaction in each source database:
- ModelSEED rxn40820: H2O [inside] + ATP [inside] + Polymyxins [inside] = ADP [inside] + Phosphate [inside] + H+ [inside] + Polymyxins [outside]
